Ortholog: copalyl diphosphate synthase
KEGG ortholog K28987
Symbol: CPS
EC: 5.5.1.12

Pathways:
* Diterpenoid biosynthesis (map00904)
* Metabolic pathways (map01100)
* Biosynthesis of secondary metabolites (map01110)
